UBE3A: pathway-derived functional interactions
Reactome functional interaction network. Organism: Homo sapiens.

UBE3A acts on [activation] CTBP1, DKC1, HSP90AA1, PTGES3, SUMO1, TERT, UBE2D1.
UBE3A is functionally linked, without direction, to [same complex, shared input] HDAC1, HDAC2, RBBP4, RBBP7, SAP18, SAP30, SIN3A, SIN3B, ZNFX1.
UBE3A is functionally linked, without direction, to [same reaction] AR.